rno-miR-327
Rattus norvegicus, miRTarBase

Content: experimentally tested microRNA to target interactions; genes are those of the organism named

Repressed targets with strong evidence (1):
- Arc (activity-regulated cytoskeleton-associated protein): Luciferase reporter assay, Western blotting, qRT-PCR (site ACUCAGGCUCUUUACUCAAGAA); PMID 31587299
